RPL10P6 (Homo sapiens): relations recorded in Comparative Toxicogenomics Database

RPL10P6 is affected by chloropicrin [PMID 26352163].